Organism: Thermosynechococcus vestitus (strain NIES-2133 / IAM M-273 / BP-1)

Sub-pathway: malonyl-CoA from acetyl-CoA
Step 1 of 1: Acetyl-coenzyme A carboxylase carboxyl transferase subunit alpha, gene accA (tll1311), UniProt Q8DJB6, EC 2.1.3.15
  N(6)-carboxybiotinyl-L-lysyl-[protein] + acetyl-CoA = N(6)-biotinyl-L-lysyl-[protein] + malonyl-CoA [RHEA:54728]
  Location: Cytoplasm
  Function: Component of the acetyl coenzyme A carboxylase (ACC) complex. First, biotin carboxylase catalyzes the carboxylation of biotin on its carrier protein (BCCP) and then the CO(2) group is transferred by the carboxyltransferase to acetyl-CoA to form malonyl-CoA.
  Evidence for the pathway: by sequence model

Pathway: malonyl-CoA biosynthesis (lipid metabolism) in Thermosynechococcus vestitus (strain NIES-2133 / IAM M-273 / BP-1).
